Biotin biosynthesis in Thermodesulfovibrio yellowstonii (strain ATCC 51303 / DSM 11347 / YP87)

Class: Cofactor biosynthesis

Member: Putative 8-amino-7-oxononanoate synthase, gene bioF (THEYE_A1333), UniProt B5YFU5, EC 2.3.1.47
  6-carboxyhexanoyl-[ACP] + L-alanine + H(+) = (8S)-8-amino-7-oxononanoate + holo-[ACP] + CO2 [RHEA:42288]
  Cofactors: pyridoxal 5'-phosphate
  Function: Catalyzes the decarboxylative condensation of pimeloyl-[acyl-carrier protein] and L-alanine to produce 8-amino-7-oxononanoate (AON), [acyl-carrier protein], and carbon dioxide.

Sub-pathway: biotin from 7,8-diaminononanoate
Step 1 of 2: ATP-dependent dethiobiotin synthetase BioD, gene bioD (THEYE_A1875), UniProt B5YHS9, EC 6.3.3.3
  (7R,8S)-7,8-diammoniononanoate + CO2 + ATP = (4R,5S)-dethiobiotin + ADP + phosphate + 3 H(+) [RHEA:15805]
  Cofactors: Mg(2+)
  Location: Cytoplasm
  Function: Catalyzes a mechanistically unusual reaction, the ATP-dependent insertion of CO2 between the N7 and N8 nitrogen atoms of 7,8-diaminopelargonic acid (DAPA, also called 7,8-diammoniononanoate) to form a ureido ring.
  Evidence for the pathway: by sequence model
Step 2 of 2: Biotin synthase, gene bioB (THEYE_A0809), UniProt B5YK85, EC 2.8.1.6
  (4R,5S)-dethiobiotin + (sulfur carrier)-SH + 2 reduced [2Fe-2S]-[ferredoxin] + 2 S-adenosyl-L-methionine = (sulfur carrier)-H + biotin + 2 5'-deoxyadenosine + 2 L-methionine + 2 oxidized [2Fe-2S]-[ferredoxin] [RHEA:22060]
  Cofactors: [4Fe-4S] cluster, [2Fe-2S] cluster
  Evidence for the pathway: by sequence model
